HMGN1P26 (Homo sapiens): relations recorded in Comparative Toxicogenomics Database

HMGN1P26 is affected by S-(1,2-dichlorovinyl)-L-cysteine [PMID 35811015]; lipopolysaccharide [PMID 35811015].